MNXR167965: reaction in the MetaNetX namespace

Reaction: (9Z)-octadecenoate (MNXM1364393) + 1-(9Z-octadecenoyl)-sn-glycerol (MNXM1370566) + H(+) (MNXM1) = 1,2-di-(9Z-octadecenoyl)-sn-glycerol (MNXM741599) + H2O (WATER)
Mass and charge balanced.
Compounds:
- (9Z)-octadecenoate (MNXM1364393; chebi:30823), C18H33O2, charge -1, SMILES CCCCCCCC/C=C\CCCCCCCC(=O)[O-]
- 1-(9Z-octadecenoyl)-sn-glycerol (MNXM1370566; chebi:75757), C21H40O4, charge 0, SMILES CCCCCCCC/C=C\CCCCCCCC(=O)OC[C@@H](O)CO
- H(+) (MNXM1; mnx:PROTON), H, charge 1, SMILES [H+]
- 1,2-di-(9Z-octadecenoyl)-sn-glycerol (MNXM741599; chebi:52333), C39H72O5, charge 0, SMILES CCCCCCCC/C=C\CCCCCCCC(=O)OC[C@H](CO)OC(=O)CCCCCCC/C=C\CCCCCCCC
- H2O (WATER; mnx:WATER), H2O, charge 0, SMILES [H]O[H]

The same reaction in each source database:
- Rhea 41219: 1,2-di-(9Z-octadecenoyl)-sn-glycerol + H2O = 1-(9Z-octadecenoyl)-sn-glycerol + (9Z)-octadecenoate + H(+)
